MYADM (Homo sapiens): relations recorded in Comparative Toxicogenomics Database
Pathway Commons computed the links between genes from records about chemicals. Many just mean that two genes share a chemical or a treatment in the cited papers.

MYADM has its expression controlled by EGF [PMID 24758408]; FGF2 [PMID 37664457]; NAT10 [PMID 35877022].
MYADM is affected by (-)-demecolcine [PMID 23649840]; 17beta-estradiol [PMID 24758408, 31614463]; 2,3,7,8-tetrachlorodibenzodioxine [PMID 20106945]; 2-methylcholine [PMID 21179406]; 4,4'-sulfonyldiphenol [PMID 34186270]; Bisphenol B [PMID 34186270]; Cuprizon [PMID 34122009]; Delta(9)-tetrahydrocannabinol [PMID 26504004, 29691375, 32103029]; Lactic Acid [PMID 30851411]; N(alpha)-methyl-L-tryptophan [PMID 31054353]; aflatoxin B1 [PMID 20106945]; all-trans-retinoic acid [PMID 33167477]; alpha phellandrene [PMID 25075043]; benzo[a]pyrene [PMID 27901495, 32234424]; benzo[a]pyrene diol epoxide I [PMID 20018196]; bisphenol A [PMID 37567409]; bisphenol F [PMID 34186270]; cadmium atom [PMID 35301059]; carbamazepine [PMID 25979313]; cisplatin [PMID 27594783]; clozapine [PMID 34122009]; cobalt dichloride [PMID 19320972]; crocidolite asbestos [PMID 29523930]; cyclosporin A [PMID 20106945, 25562108]; cytarabine [PMID 21198554].
MYADM is affected by dicrotophos [PMID 28302478]; dieldrin [PMID 31068361]; haloperidol [PMID 34122009]; hydrogen peroxide [PMID 20044591]; isobutanol [PMID 29432896]; ivermectin [PMID 32959892]; menadione [PMID 20044591]; nickel atom [PMID 23195993]; nickel sulfate [PMID 22714537]; paracetamol [PMID 29067470]; progesterone [PMID 21795739]; ribonucleotide; silicon dioxide [PMID 25895662]; sodium arsenite [PMID 21297353, 24570342, 29301061, 34032870, 36209798]; temozolomide [PMID 31758290]; urethane [PMID 28818685]; valproic acid [PMID 19101580, 23179753].